20-OH-LTB4 (cpd02949) in ModelSEED biochemistry

formula C20H31O5, charge -1, mass 351.0; SMILES O=C([O-])CCC[C@H](O)/C=C\C=C\C=C\[C@H](O)C/C=C\CCCCCO; InChIKey PTJFJXLGRSTECQ-PSPARDEHSA-M

Synonyms: (5S,6Z,8E,10E,12R,14Z)-5,12,20-trihydroxyicosa-6,8,10,14-tetraenoate; (6Z,8E,10E,14Z)-(5S,12R)-5,12,20-Trihydroxyeicosa-6,8,10,14- tetraenoate; (6Z,8E,10E,14Z)-(5S,12R)-5,12,20-Trihydroxyeicosa-6,8,10,14-tetraenoate; (6Z,8E,10E,14Z)-(5S,12R)-5,12,20-Trihydroxyicosa-6,8,10,14- tetraenoate; (6Z,8E,10E,14Z)-(5S,12R)-5,12,20-Trihydroxyicosa-6,8,10,14-tetraenoate; 20-Hydroxy-leukotriene B4; 20-OH-Leukotriene B4; 20-OH-leukotriene B4

KEGG C04853; MetaCyc 20-OH-LTB4; ChEBI 57460

Formed in:
- NADPH + O2 + H+ + Leukotriene B4 => H2O + NADP + 20-OH-LTB4 (rxn02726, EC 1.14.13.30)
- O2 + Leukotriene B4 + Reduced flavin <=> H2O + H+ + 20-OH-LTB4 + Flavin (rxn46330)
- O2 + Leukotriene B4 + reduced [NADPH--hemoprotein reductase] <=> H2O + H+ + 20-OH-LTB4 + oxidized [NADPH--hemoprotein reductase] (rxn49462)
Consumed in:
- 20-OH-LTB4 => 20-COOH-LTB4 (rxn03163)
- O2 + 20-OH-LTB4 + reduced [NADPH--hemoprotein reductase] <=> 2 H2O + H+ + 20-oxo-leukotriene B4 + oxidized [NADPH--hemoprotein reductase] (rxn52670)
- NADP + 20-OH-LTB4 <=> NADPH + H+ + 12-oxo-20-hydroxy-leukotriene B4 (rxn53100)
- 2 O2 + 20-OH-LTB4 + 2 Reduced flavin <=> 3 H2O + 3 H+ + 20-COOH-LTB4 + 2 Flavin (rxn58636)
- O2 + 20-OH-LTB4 + Reduced flavin <=> 2 H2O + H+ + Flavin + 20-oxo-leukotriene B4 (rxn59488)